Pathway figure: Comparison of the early steps of the Alpha-aminoadipate pathway for lysine biosynthesis with the citric acid cycle
Paper: The fungal α-aminoadipate pathway for lysine biosynthesis requires two enzymes of the aconitase family for the isomerization of homocitrate to homoisocitrate. Felicitas Fazius, et al. Mol Microbiol. 2012 Dec;86(6):1508-1530. PMC3556520, F1

Caption: Comparison of the early steps of the α-aminoadipate pathway for lysine biosynthesis with the citric acid cycle. Both pathways require an isomerization of a malate derivative (homocitrate, citrate). In the citric acid cycle, a single enzyme performs the reversible isomerization. The isomerization in the α-aminoadipate pathway is less well studied. Although homoaconitase performs the second reaction (II), its contribution in the homocitrate to homoaconitate dehydration (I) is unclear and could also be performed by an aconitase. The isomerization involving a flip of the substrate in the active site is highlighted in the separate box. Here, (R)-homocitrate is dehydrated to form (Z)-homoaconitate. After a 180° rotation of homoaconitate (≡) water is added yielding (2R, 3S)-homoisocitrate.
